ptprbl (ZFIN:ZDB-GENE-130522-4)
Organism: Danio rerio
Type: Gene Ontology causal activity model

Annotated activities:
- ptprbl acts causally upstream of or within establishment or maintenance of apical/basal cell polarity [PMID 23575676]
- ptprbl acts causally upstream of or within blood vessel lumenization [PMID 23575676]